Class: enzyme

Ligands:
1. Approved drug: copanlisib (inhibitor, inhibition; pIC50 7.3; human; PMID 24170767)
2. Approved drug: everolimus (inhibitor, inhibition, selective; pIC50 8.7; human; PMID 9723437)
3. Approved drug: gedatolisib (inhibitor, inhibition; pIC50 8.8; human; PMID 20166697)
4. Approved drug: temsirolimus (inhibitor, inhibition, selective; pIC50 5.8; human; PMID 21438579)
5. AZD8055 (inhibitor, inhibition; pIC50 9.1; human; PMID 23375793)
6. CZ415 (inhibitor, inhibition, selective; pIC50 8.1; human; PMID 27563401)
7. DS-7423 (inhibitor, inhibition; pIC50 7.4; human; PMID 24504419)
8. KU-0063794 (inhibitor, inhibition, selective; pIC50 8.0; human; PMID 19402821)
9. PF-04691502 (inhibitor, inhibition; pKi 7.8; human; PMID 24900269)
10. PI-103 (inhibitor, inhibition; pIC50 7.5; human; PMID 19584227)
11. PP-242 (inhibitor, inhibition, selective; pIC50 8.1; human; PMID 18849971)
12. PP121 (inhibitor, inhibition; pIC50 8.0; human; PMID 18849971)
13. PQR620 (inhibitor, inhibition; pKi 8.0; human; PMID 30359003)
14. PQR620 (inhibitor, inhibition, selective; pKd 9.6; human; PMID 30359003)
15. RapaLink-1 (inhibitor, inhibition; human; PMID 27279227)
16. STK16-IN-1 (inhibitor, inhibition; pIC50 5.2; human; PMID 27082499)
17. VS-5584 (inhibitor, inhibition, selective; pIC50 7.4; human; PMID 23270925)
18. WYE-354 (inhibitor, inhibition, selective; pIC50 8.3; human; PMID 19584280)
19. XL388 (inhibitor, inhibition; pIC50 8.0; human; PMID 23394126)
20. apitolisib (inhibitor, inhibition; pKi 7.8; human; PMID 21981714)
21. berzosertib (inhibitor, inhibition; pKi 6.0; human; PMID 23222511)
22. bimiralisib (inhibitor, inhibition, selective; pKd 7.9; human)
23. compound 11j [PMID: 23021994] (inhibitor, inhibition; pIC50 7.3; human; PMID 23021994)
24. compound 12b [PMID: 31465220] (inhibitor, inhibition, selective; pKd 7.8; human; PMID 31465220)
25. compound 15a [PMID: 32069401] (inhibitor, inhibition; pIC50 7.7; human; PMID 32069401)
26. compound 7 [PMID: 31955578] (inhibitor, inhibition, selective; pIC50 8.2; human; PMID 31955578)
27. compound 82 [PMID: 21332118] (inhibitor, inhibition; pKi 8.7; human; PMID 21332118)
28. dactolisib (inhibitor, inhibition; pIC50 8.2; human; PMID 18606717)
29. eCF309 (inhibitor, inhibition, selective; pIC50 7.8; human)
30. eCF309 (inhibitor, inhibition, selective; pEC50 8.1; human)
31. izorlisib (inhibitor, inhibition; pIC50 5.8; human; PMID 21316229)
32. neolymphostin A (inhibitor, inhibition; pKd 8.0; human; PMID 30380865)
33. omipalisib (inhibitor, inhibition; pKi 6.5-6.7; human; PMID 24900173)
34. onatasertib (inhibitor, inhibition, selective; pIC50 8.0; human; PMID 26083478)
35. panulisib (inhibitor, inhibition; pIC50 8.4; human; PMID 25700704)
36. paxalisib (inhibitor, inhibition; pIC50 7.2; human; PMID 27096040)
37. ridaforolimus (inhibitor, inhibition; pIC50 9.7; human; PMID 21482695)
38. samotolisib (inhibitor, inhibition; pIC50 6.8; human)
39. sapanisertib (inhibitor, inhibition; pIC50 9.0; human; PMID 22367541)
40. sapanisertib (inhibitor, inhibition; pKi 8.9; human; PMID 22367541)
41. serabelisib (inhibitor, inhibition; pIC50 5.0; human)
42. torin 1 (inhibitor, inhibition; pIC50 9.5; human; PMID 20860370)
43. torin 2 (inhibitor, inhibition; pIC50 8.6; human; PMID 21322566)
44. vistusertib (inhibitor, inhibition; pIC50 8.6; human; PMID 23375793)
45. wortmannin (inhibitor, inhibition; pKd 5.0; human; PMID 30380865)
46. zandelisib (inhibitor, inhibition; pIC50 6.3; human)

Target: mechanistic target of rapamycin kinase
Family: FRAP subfamily
Genes: human MTOR; mouse Mtor; rat Mtor